Type: synthetic organic

Targets:
- OX1 receptor [HCRTR1] (antagonist; pKi 7.7; human)
- OX1 receptor [HCRTR1] (antagonist; pKi 7.5; human; PMID 31860301)
- OX2 receptor [HCRTR2] (antagonist; pKi 8.6; human)
- OX2 receptor [HCRTR2] (antagonist; pKi 8.3; human; PMID 31860301)

Ligand: HTL6641